L-histidine biosynthesis in Blochmanniella floridana

Class: Amino-acid biosynthesis

Sub-pathway: L-histidine from 5-phospho-alpha-D-ribose 1-diphosphate
Step 1 of 9: ATP phosphoribosyltransferase, gene hisG (Bfl462), UniProt Q7VQX1, EC 2.4.2.17
  1-(5-phospho-beta-D-ribosyl)-ATP + diphosphate = 5-phospho-alpha-D-ribose 1-diphosphate + ATP [RHEA:18473]
  Cofactors: Mg(2+)
  Regulation: Feedback inhibited by histidine.
  Location: Cytoplasm
  Evidence for the pathway: by sequence model
Step 2 of 9: Histidine biosynthesis bifunctional protein HisIE, gene hisI (Bfl469), UniProt Q7VQW4, EC 3.5.4.19, 3.6.1.31
  1-(5-phospho-beta-D-ribosyl)-ATP + H2O = 1-(5-phospho-beta-D-ribosyl)-5'-AMP + diphosphate + H(+) [RHEA:22828]
  1-(5-phospho-beta-D-ribosyl)-5'-AMP + H2O = 1-(5-phospho-beta-D-ribosyl)-5-[(5-phospho-beta-D-ribosylamino)methylideneamino]imidazole-4-carboxamide [RHEA:20049]
  Location: Cytoplasm
  Evidence for the pathway: by sequence model
Step 3 of 9: Histidine biosynthesis bifunctional protein HisIE, gene hisI (Bfl469), UniProt Q7VQW4, EC 3.5.4.19, 3.6.1.31
  1-(5-phospho-beta-D-ribosyl)-ATP + H2O = 1-(5-phospho-beta-D-ribosyl)-5'-AMP + diphosphate + H(+) [RHEA:22828]
  1-(5-phospho-beta-D-ribosyl)-5'-AMP + H2O = 1-(5-phospho-beta-D-ribosyl)-5-[(5-phospho-beta-D-ribosylamino)methylideneamino]imidazole-4-carboxamide [RHEA:20049]
  Location: Cytoplasm
  Evidence for the pathway: by sequence model
Step 4 of 9: 1-(5-phosphoribosyl)-5-[(5-phosphoribosylamino)methylideneamino] imidazole-4-carboxamide isomerase, gene hisA (Bfl467), UniProt Q7VQW6, EC 5.3.1.16
  1-(5-phospho-beta-D-ribosyl)-5-[(5-phospho-beta-D-ribosylamino)methylideneamino]imidazole-4-carboxamide = 5-[(5-phospho-1-deoxy-D-ribulos-1-ylimino)methylamino]-1-(5-phospho-beta-D-ribosyl)imidazole-4-carboxamide [RHEA:15469]
  Location: Cytoplasm
  Evidence for the pathway: by sequence model
Step 5 of 9: Imidazole glycerol phosphate synthase subunit HisF, gene hisF (Bfl468), UniProt Q7VQW5, EC 4.3.2.10
  5-[(5-phospho-1-deoxy-D-ribulos-1-ylimino)methylamino]-1-(5-phospho-beta-D-ribosyl)imidazole-4-carboxamide + L-glutamine = D-erythro-1-(imidazol-4-yl)glycerol 3-phosphate + 5-amino-1-(5-phospho-beta-D-ribosyl)imidazole-4-carboxamide + L-glutamate + H(+) [RHEA:24793]
  Location: Cytoplasm
  Function: IGPS catalyzes the conversion of PRFAR and glutamine to IGP, AICAR and glutamate. The HisF subunit catalyzes the cyclization activity that produces IGP and AICAR from PRFAR using the ammonia provided by the HisH subunit.
  Evidence for the pathway: by sequence model
Step 5 of 9: Imidazole glycerol phosphate synthase subunit HisH, gene hisH (Bfl466), UniProt Q7VQW7, EC 4.3.2.10, 3.5.1.2
  5-[(5-phospho-1-deoxy-D-ribulos-1-ylimino)methylamino]-1-(5-phospho-beta-D-ribosyl)imidazole-4-carboxamide + L-glutamine = D-erythro-1-(imidazol-4-yl)glycerol 3-phosphate + 5-amino-1-(5-phospho-beta-D-ribosyl)imidazole-4-carboxamide + L-glutamate + H(+) [RHEA:24793]
  L-glutamine + H2O = L-glutamate + NH4(+) [RHEA:15889]
  Location: Cytoplasm
  Evidence for the pathway: by sequence model
Step 6 of 9: Histidine biosynthesis bifunctional protein HisB, gene hisB (Bfl465), UniProt Q7VQW8, EC 3.1.3.15, 4.2.1.19
  D-erythro-1-(imidazol-4-yl)glycerol 3-phosphate = 3-(imidazol-4-yl)-2-oxopropyl phosphate + H2O [RHEA:11040]
  L-histidinol phosphate + H2O = L-histidinol + phosphate [RHEA:14465]
  Cofactors: Mg(2+), Zn(2+)
  Location: Cytoplasm
  Evidence for the pathway: by sequence model
Step 7 of 9: Histidinol-phosphate aminotransferase, gene hisC (Bfl464), UniProt Q7VQW9, EC 2.6.1.9
  L-histidinol phosphate + 2-oxoglutarate = 3-(imidazol-4-yl)-2-oxopropyl phosphate + L-glutamate [RHEA:23744]
  Cofactors: pyridoxal 5'-phosphate
  Evidence for the pathway: by sequence model
Step 8 of 9: Histidine biosynthesis bifunctional protein HisB, gene hisB (Bfl465), UniProt Q7VQW8, EC 3.1.3.15, 4.2.1.19
  D-erythro-1-(imidazol-4-yl)glycerol 3-phosphate = 3-(imidazol-4-yl)-2-oxopropyl phosphate + H2O [RHEA:11040]
  L-histidinol phosphate + H2O = L-histidinol + phosphate [RHEA:14465]
  Cofactors: Mg(2+), Zn(2+)
  Location: Cytoplasm
  Evidence for the pathway: by sequence model
Step 9 of 9: Histidinol dehydrogenase, gene hisD (Bfl463), UniProt Q7VQX0, EC 1.1.1.23
  L-histidinol + 2 NAD(+) + H2O = L-histidine + 2 NADH + 3 H(+) [RHEA:20641]
  Cofactors: Zn(2+)
  Function: Catalyzes the sequential NAD-dependent oxidations of L-histidinol to L-histidinaldehyde and then to L-histidine.
  Evidence for the pathway: by sequence model
